Relations of Homo sapiens ZBTB20 in Comparative Toxicogenomics Database, through Pathway Commons
Gene-to-gene relations here were derived automatically, often by joining two papers through a shared chemical. They need not mean that one gene acts on the other.

ZBTB20 has its expression controlled by INS [PMID 28628672]; NOG [PMID 27188386].
ZBTB20 is affected by 3-isobutyl-1-methyl-7H-xanthine [PMID 28628672]; 4,4'-sulfonyldiphenol [PMID 28628672, 31601247]; 5-fluorouracil [PMID 16510598]; Arsenic [PMID 25304211]; CGP 52608 [PMID 28238834]; Copper [PMID 20971185]; Delta(9)-tetrahydrocannabinol [PMID 29691375]; N(alpha)-methyl-L-tryptophan [PMID 31054353]; Silver [PMID 26014281]; Vitamin E [PMID 19244175]; Zinc deficiency [PMID 18593933]; aflatoxin B1 [PMID 19770486, 21641981, 22100608, 27153756, 30157460]; all-trans-retinoic acid [PMID 23724009]; atrazine [PMID 22378314]; benzo[a]pyrene [PMID 27901495, 30157460]; benzo[a]pyrene diol epoxide I [PMID 20018196]; bilirubin IXalpha [PMID 20196124]; bisphenol A [PMID 22576693, 25181051, 28505145, 28628672, 29458080, 31601247 and 1 more]; bisphenol F [PMID 28628672, 31601247]; butanal [PMID 26079696]; cisplatin [PMID 27392435, 27594783]; copper(II) sulfate [PMID 19549813]; cyclosporin A [PMID 19770486, 25562108, 27989131]; dexamethasone [PMID 28628672]; dorsomorphin [PMID 27188386].
ZBTB20 is affected by doxorubicin [PMID 19277126, 29803840]; entinostat [PMID 26272509, 27188386]; ethanol [PMID 23378141]; folic acid [PMID 21867686, 23378141]; fulvestrant [PMID 31601247]; geraniol [PMID 27683099]; hydroquinone O-beta-D-glucopyranoside [PMID 17103032]; indometacin [PMID 28628672]; irinotecan [PMID 18927307]; melphalan [PMID 22363485]; methyl methanesulfonate [PMID 23649840]; methylmercury chloride [PMID 23179753, 26272509, 27188386, 28001369]; nickel atom [PMID 24768652, 25583101]; ozone [PMID 35430440]; paracetamol [PMID 21420995, 26690555]; perfluorooctane-1-sulfonic acid [PMID 27153767]; perfluorooctanoic acid [PMID 25868421]; resorcinol [PMID 22623647]; silicon dioxide [PMID 23806026]; sodium arsenite [PMID 22714537, 28589171]; sunitinib [PMID 31533062]; valproic acid [PMID 23179753, 24935251, 25979313, 26272509, 27188386, 28001369 and 1 more].
ZBTB20 is in a complex with RORA.